Regulog: Thr_leader - Pasteurellales
Species: Pasteurellales
Database: RegPrecise 3
Biological process: Threonine biosynthesis
Regulator family: RF00506
Regulator type: RNA regulatory element
Genomes: Haemophilus influenzae Rd KW20 (3 genes); Mannheimia succiniciproducens MBEL55E (3 genes); Haemophilus somnus 2336 (3 genes); Pasteurella multocida subsp. multocida str. Pm70 (3 genes); Actinobacillus succinogenes 130Z (3 genes); Actinobacillus pleuropneumoniae serovar 7 str. AP76 (2 genes); Haemophilus parasuis SH0165 (2 genes)

Regulated gene orthologs, most conserved first:
- thrA (Aspartokinase (EC 2.7.2.4) / Homoserine dehydrogenase (EC 1.1.1.3)): 7 of 7 genomes (HI0089, MS1703, HSM_0349, PM0113, Asuc_0801, APP7_0252, HAPS_1271)
- thrB (Homoserine kinase (EC 2.7.1.39)): 7 of 7 genomes (HI0088, MS1702, HSM_0350, PM0114, Asuc_0802, APP7_0251, HAPS_1272)
- thrC (Threonine synthase (EC 4.2.3.1)): 5 of 7 genomes (HI0087, MS1701, HSM_0351, PM0115, Asuc_0803)
